A compound

## Properties
- Formula: C114H214N4O45P4
- Exact mass: 2483.3531
- Mol weight: 2484.81

## Reactions
- Phosphatidylethanolamine + KDO2-lipid A 1-(2-aminoethyl diphosphate) <=> Diacylglycerol + this compound (R11557, EC 2.7.8.43)

## Pathways
- Lipopolysaccharide biosynthesis (map00540)

## Classification
- Lipids > SL  Saccharolipids > SL02 Acylaminosugar glycans

This compound is KDO2-lipid A 1,4'-bis(2-aminoethyl diphosphate).
KEGG compound C21463

## Cross-references
- PubChem: 329728086
